MNXR131894: alpha-N-acetylgalactosaminidase

Reaction: N-acetyl-D-galactosamine (MNXM1105933) + 2-nitrophenol (MNXM3468) = o-Nitrophenyl-alpha-N-acetylgalactosaminide (MNXM168734) + H2O (WATER)
Not balanced or not checked.
Compounds:
- N-acetyl-D-galactosamine (MNXM1105933; chebi:28037), C8H15NO6, charge 0, SMILES CC(=O)N[C@H]1C(O)O[C@H](CO)[C@H](O)[C@@H]1O
- 2-nitrophenol (MNXM3468; chebi:57703), C6H4NO3, charge -1, SMILES O=[N+]([O-])C1=C([O-])C=CC=C1
- o-Nitrophenyl-alpha-N-acetylgalactosaminide (MNXM168734; sabiorkM:28624)
- H2O (WATER; mnx:WATER), H2O, charge 0, SMILES [H]O[H]
EC numbers: 3.2.1.49 (alpha-N-acetylgalactosaminidase)

The same reaction in each source database:
- SABIO-RK 13263: H2O + o-Nitrophenyl-alpha-N-acetylgalactosaminide = N-Acetylgalactosamine + o-Nitrophenol
